deoxyribonuclease II
KEGG ortholog K01158
Symbol: DNASE2
EC: 3.1.22.1

Pathways:
Lysosome (map04142)
Cytosolic DNA-sensing pathway (map04623)

Diseases:
Autoinflammatory-pancytopenia syndrome (H02608)

Functional classification:
Enzymes > 3. Hydrolases > 3.1  Acting on ester bonds > 3.1.22  Endodeoxyribonucleases producing 3'-phosphomonoesters > 3.1.22.1  deoxyribonuclease II

Genes in model organisms:
Homo sapiens (human): DNASE2, DNASE2B
Mus musculus (house mouse): Dnase2a, Dnase2b
Drosophila melanogaster (fruit fly): DNaseII
Caenorhabditis elegans (nematode): nuc-1, crn-7, crn-6
Rattus norvegicus (rat): Dnase2, Dnase2b
Danio rerio (zebrafish): dnase2, dnase2b

Cross-references:
GO: 0004531

References:
Shiokawa D and Tanuma SI. Isolation and characterization of the DLAD/Dlad genes, which lie head-to-head with the genes for urate oxidase. Biochem Biophys Res Commun 288:1119-28 (2001) doi:10.1006/bbrc.2001.5894
